Reaction catalysed:
- oxidized coenzyme F420-(gamma-L-Glu)(n) + H2 + H(+) = reduced coenzyme F420-(gamma-L-Glu)(n)
Rhea reactions: oxidized coenzyme F420-(gamma-L-Glu)(n) + H2 + H(+) = reduced coenzyme F420-(gamma-L-Glu)(n) (RHEA:23760)
Cofactors recorded on its proteins: Ni(2+) (11), iron-sulfur cluster (11), FAD (11)

Swiss-Prot proteins (12 in 4 organisms):
- Methanocaldococcus jannaschii (strain ATCC 43067 / DSM 2661 / JAL-1 / JCM 10045 / NBRC 100440) (Methanococcus jannaschii): frhA (Q60338), frhB (Q60341), frhG (Q60340)
- Methanococcus voltae: frhA (Q00390), frhB (Q00391), frhG (Q00393)
- Methanosarcina barkeri (strain Fusaro / DSM 804): frhA (P80489), frhB (P80490), frhG (P80491)
- Methanothermobacter thermautotrophicus (strain ATCC 29096 / DSM 1053 / JCM 10044 / NBRC 100330 / Delta H) (Methanobacterium thermoautotrophicum): frhA (P19496), frhB (P19499), frhG (P19498)

This is EC 1.12.98.1, coenzyme F420 hydrogenase.
Other names: 8-hydroxy-5-deazaflavin-reducing hydrogenase; coenzyme F420-dependent hydrogenase; F420-reducing hydrogenase
Class: Oxidoreductases (EC 1.-.-.-) > Acting on hydrogen as donors (EC 1.12.-.-) > With other, known, acceptors (EC 1.12.98.-)
Comments:
- The enzyme from some sources contains selenocysteine.
- The enzyme also reduces the riboflavin analog of F420, flavins and methylviologen, but to a lesser extent.
- The hydrogen acceptor coenzyme F420 is a deazaflavin derivative.
- Formerly EC 1.12.99.1.
